RPS6B (SGD:S000000385)
GO-CAM causal activity model. Organism: Saccharomyces cerevisiae S288C.

Annotated activities:
- RPS6B acts in maturation of SSU-rRNA from tricistronic rRNA transcript (SSU-rRNA, 5.8S rRNA, LSU-rRNA) [genetic interaction: PMID 16246728]
- RPS6B has structural constituent of ribosome [direct assay: PMID 6814480]
Other statements:
- RPS6B (located in cytoplasm) [high throughput direct assay: PMID 11914276]
- RPS6B (part of cytosolic small ribosomal subunit) [direct assay: PMID 6814480]
- RPS6B (part of small-subunit processome) [direct assay: PMID 15590835]